Ethanol Lowers Glutathione in Rat Liver and Brain and Inhibits Methionine Synthase in a Cobalamin-dependent Manner
Ethanol Lowers Glutathione in Rat Liver and Brain and Inhibits Methionine Synthase in a Cobalamin-dependent Manner. Mostafa I. Waly, et al. Alcohol Clin Exp Res. ;35(2):277-283. PMC3058891, F1

In the liver, homocysteine is converted to methionine by two enzymes: (1) methionine synthase (MS), which utilizes methylcobalamin (MeCbl) as a cofactor and acquires methyl groups from 5-methyltetrahydrofolate (5-CH3-THF). (2) betaine-homocysteine methyltransferase (BHMT), which uses betaine as a methyl donor. BHMT is only active in liver and kidney, not in brain. Methionine is converted to S-adenosylmethionine (SAM), which supplies methyl groups to various acceptor molecules such as DNA, RNA, phospholipids and proteins via the action of methyltransferases. Methyltransferases convert SAM to S-adenosylhomocysteine (SAH), which is reversibly converted to HCY. HCY is either remethylated to methionine or converted to cysteine by the transsulfuration pathway, which supports glutathione (GSH) synthesis. GSH reacts readily with hydroxocobalamin (OHCbl) to form glutathionylcobalamin (GSCbl), which is converted to MeCbl in a SAM-dependent reaction.
